Organism: Homo sapiens

Regulation collected from pathway and interaction resources:
hsa-miR-15a-5p targets the mRNA of [this gene product] [miRecords; PMID 18362358]
hsa-miR-16 targets the mRNA of [this gene product] [miRecords; PMID 18362358]

Intercellular roles and location: intracellular, receptor, transmembrane

Target: SLC35A1
Identifier: P78382
Protein name: CMP-sialic acid transporter